Type: synthetic organic

Targets:
5-HT1A receptor [HTR1A] (antagonist; pKi 5.6; human; PMID 8935801)
5-HT1B receptor [HTR1B] (antagonist; pKi 6.2; human; PMID 8935801)
5-HT1D receptor [HTR1D] (antagonist; pKi 6.8; human; PMID 8935801)
5-HT2A receptor [HTR2A] (antagonist; pKi 8.3; human; PMID 8935801)
H1 receptor [HRH1] (antagonist; pKi 5.6; human; PMID 8935801)

Ligand: pipamperone